nereistoxin
Gallus gallus, Comparative Toxicogenomics Database, MeSH C025633

Interactions in context:
- nereistoxin inhibits the reaction [Acetylcholine results in increased activity of [CHRNA4 protein co-treated with CHRNB2 protein]] (PMID 14608492)
- nereistoxin inhibits the reaction [Acetylcholine results in increased activity of CHRNA7 protein] (PMID 14608492)
- nereistoxin inhibits the reaction [Acetylcholine results in increased activity of [NACHRALPHA1 protein co-treated with CHRNB2 protein]] (PMID 14608492)
- nereistoxin inhibits the reaction [Acetylcholine results in increased activity of [NACHRALPHA2 protein co-treated with CHRNB2 protein]] (PMID 14608492)
